MNXR205652: reaction in the MetaNetX namespace

Reaction: diphosphate (MNXM11) + S-Farnesyl Protein (MNXM1563841) = (2E,6E)-farnesyl diphosphate (MNXM1363833) + Protein-L-Cysteine (MNXM1563714)
Not balanced or not checked.
Compounds:
- diphosphate (MNXM11; chebi:33019), HO7P2, charge -3, SMILES [H]OP(=O)([O-])OP(=O)([O-])[O-]
- S-Farnesyl Protein (MNXM1563841; vmhM:M02898), C28H41N6O7S*5, charge 0, SMILES [*][C@H](N)C(=O)N[C@@H]([*])C(=O)N[C@@H](CSC/C=C(\C)CC/C=C(\C)CCC=C(C)C)C(=O)N[C@@H]([*])C(=O)N[C@@H]([*])C(=O)N[C@@H]([*])C(=O)O
- (2E,6E)-farnesyl diphosphate (MNXM1363833; chebi:175763), C15H25O7P2, charge -3, SMILES CC(C)=CCC/C(C)=C/CC/C(C)=C/COP(=O)([O-])OP(=O)([O-])[O-]
- Protein-L-Cysteine (MNXM1563714; vmhM:M00200), C4H6N2O2S*2, charge 0, SMILES [*]NC(=O)[C@H](CS)NC([*])=O

The same reaction in each source database:
- VMH HMR_7166: Farnesyl diphosphate + Protein-L-Cysteine => Diphosphate + S-Farnesyl Protein
